# C1a-C1x:*-S2x:C1z-C2y; C1y-C2y:*-*:C1z+C6a+N1y-C2y+C6a+N1y; C1z-C2y:S2x-*:C1a+C1a+C1y-C1a+C1x+C2y; S2x-S2x:C1z+*-*+C1x:C1y-C1y
KEGG reaction class RC01322 (atom-type changes at the reaction centre, the different atoms and the matched atoms)

Substrate-product pairs:
- Penicillin N / Deacetoxycephalosporin C

Reactions:
- Penicillin N + 2-Oxoglutarate + Oxygen <=> Deacetoxycephalosporin C + Succinate + CO2 + H2O (R05301)
